Protein: Stmn1 (stathmin 1)
Species: Mus musculus
Database: PhosphoSitePlus regulatory sites
Protein type: Cytoskeletal
UniProt: P54227

Modified sites with a known effect (4):
- S16 phosphorylation: KELEKRAsGQAFELI | domain Stathmin | function: protein stabilization | process: carcinogenesis, induced; cell motility, induced; cell growth, induced; apoptosis, induced; cytoskeletal reorganization; signaling pathway regulation | PMID 21646391; 32251425; 36484700
- S25 phosphorylation: QAFELILsPRSKESV | domain Stathmin | function: protein stabilization | process: carcinogenesis, induced; cell motility, induced; cell growth, induced; apoptosis, induced; cytoskeletal reorganization; signaling pathway regulation | PMID 21646391; 22698694; 36484700
- S38 phosphorylation: SVPDFPLsPPKKKDL | domain Stathmin | function: protein stabilization; phosphorylation | process: carcinogenesis, induced; cell motility, induced; cell growth, induced; apoptosis, induced; signaling pathway regulation | PMID 20630875; 21646391; 36484700
- S63 phosphorylation: AAEERRKsHEAEVLK | domain Stathmin | function: protein stabilization | process: carcinogenesis, induced; cell motility, induced; cell growth, induced | PMID 36484700
